Hydrocortisone
Bos taurus, Comparative Toxicogenomics Database, MeSH D006854

Hydrocortisone results in increased expression of mRNA:
- CAV1 (PMID 23426970)
- HSD11B1 (PMID 36596389)

Hydrocortisone results in decreased activity of protein:
- PLAT (PMID 8921802)

Interactions in context:
- [valspodar results in decreased activity of ABCB1 protein] promotes the reaction [Doxorubicin results in decreased secretion of Hydrocortisone] (PMID 10898547)
- [valspodar results in decreased activity of ABCB1 protein] promotes the reaction [Mitotane results in decreased secretion of Hydrocortisone] (PMID 10898547)
- Hydrocortisone inhibits the reaction [Cytarabine results in increased activity of CASP3 protein] (PMID 16581899)
- Dronabinol inhibits the reaction [Hydrocortisone results in increased expression of HSD11B1 mRNA] (PMID 36596389)
- Hydrocortisone results in increased cleavage of and results in increased activity of and affects the localization of SERPINB1 protein modified form (PMID 25447644)

Effects on cell and tissue processes:
- Hydrocortisone results in increased positive regulation of cell death, in Retina, Microvessels, Endothelial Cells (PMID 25447644)
